Azure A
Rattus norvegicus, Comparative Toxicogenomics Database, MeSH C025818

Azure A results in increased activity of protein:
- Gpt (PMID 33775737)

Effects on cell and tissue processes:
- [Azure A co-treated with Alanine] affects ammonium homeostasis, in Liver (PMID 33775737)
- Azure A results in increased ATP hydrolysis activity, in Mitochondria (PMID 33775737)
- Azure A affects ATP metabolic process, in Mitochondria (PMID 33775737)
- Azure A affects ATP metabolic process, in Hepatocytes, Cells, Cultured (PMID 33775737)
- [Azure A affects ATP metabolic process] which results in decreased abundance of Adenosine Triphosphate, in Mitochondria (PMID 33775737)
- [Azure A affects ATP metabolic process] which results in decreased abundance of Adenosine Triphosphate, in Hepatocytes, Cells, Cultured (PMID 33775737)
- Azure A results in decreased cellular metabolic process, in Hepatocytes, Cells, Cultured (PMID 33775737)
- Azure A affects cellular respiration, in Liver (PMID 33775737)
- [Azure A affects cellular respiration] which results in increased metabolism of Oxygen, in Liver (PMID 33775737)
- Azure A results in increased cellular respiration, in Mitochondria (PMID 33775737)
- Azure A results in increased cellular respiration, in Hepatocytes (PMID 33775737)
- [Azure A results in increased glycogen catabolic process] which results in increased cellular respiration, in Liver (PMID 33775737)
- Azure A results in increased fumarate hydratase activity, in Liver (PMID 33775737)
- Azure A inhibits the reaction [Alanine results in increased gluconeogenesis], in Liver (PMID 33775737)
- Azure A inhibits the reaction [[Lactic Acid co-treated with Pyruvic Acid] results in increased gluconeogenesis], in Liver (PMID 33775737)
- [Azure A results in increased glycogen catabolic process] which results in increased gluconeogenesis, in Liver (PMID 33775737)
- Azure A results in increased glycogen catabolic process, in Liver (PMID 33775737)
- Azure A results in increased glycolytic process, in Liver (PMID 33775737)
- [Azure A results in increased glycolytic process] which results in increased abundance of Lactic Acid, in Liver (PMID 33775737)
- [Azure A results in increased glycolytic process] which results in increased abundance of Pyruvic Acid, in Liver (PMID 33775737)
- Azure A results in increased lactate dehydrogenase activity, in Liver (PMID 33775737)
- Azure A affects lactate metabolic process, in Liver (PMID 33775737)
- [Azure A affects lactate metabolic process] which results in increased abundance of Lactic Acid, in Liver (PMID 33775737)
- Azure A results in increased L-aspartate:2-oxoglutarate aminotransferase activity, in Liver (PMID 33775737)
- Azure A results in increased NADH oxidation, in Mitochondria (PMID 33775737)
- [Azure A co-treated with Alanine] affects oxygen transport, in Liver (PMID 33775737)
- [[Azure A co-treated with Alanine] affects oxygen transport] which results in increased uptake of Oxygen, in Liver (PMID 33775737)
- Azure A promotes the reaction [[[Lactic Acid co-treated with Pyruvic Acid] affects oxygen transport] which results in increased uptake of Oxygen], in Liver (PMID 33775737)
- Azure A affects pyruvate metabolic process, in Liver (PMID 33775737)
- [Azure A affects pyruvate metabolic process] which results in increased abundance of Pyruvic Acid, in Liver (PMID 33775737)
- [Azure A co-treated with Alanine] affects pyruvate metabolic process, in Liver (PMID 33775737)
- [[Azure A co-treated with Alanine] affects pyruvate metabolic process] which results in increased abundance of Pyruvic Acid, in Liver (PMID 33775737)
- Azure A inhibits the reaction [[Alanine affects urea metabolic process] which results in increased abundance of Urea], in Liver (PMID 33775737)
